Complex: ATF7-TAF12 complex
Species: Homo sapiens
Database: CORUM
Description: The overexpression of hsTAF12 potentiates ATF7-induced transcriptional activation through direct interaction with ATF7, suggesting that TAF12 is a functional partner of ATF7. Although both TAF12 isoforms (TAF12-1 and -2, formerly TAF(II)20 and TAF(II)15) interact with the ATF7 activation region through their histone-fold domain, only the largest, hsTAF12-1, mediates transcriptional activation through its N-terminal region.
Functions: positive regulation of DNA-templated transcription
Purification: coimmunoprecipitation
Reference: PMID 15735663

Subunits (2):
- ATF7 (activating transcription factor 7): Cyclic AMP-dependent transcription factor ATF-7
- TAF12 (TATA-box binding protein associated factor 12): Transcription initiation factor TFIID subunit 12
